adenylate kinase (EC 2.7.4.3): catalytic mechanism

This family of small, monomeric enzymes is most well known for the ubiquitous Adenylate kinase (EC 2.7.4.3) which serves a crucial role in adenosine phosphate homeostasis; in times of energy need, it enables ADP to be broken down to produce some more ATP, and then when energy is once more abundant it enables the recovery of AMP produced in this and other reactions. At least two other closely related enzymes have been identified - yeast uridylate kinase (no EC no. yet) and slime mould UMP/CMP kinase (EC 2.7.4.14). In all cases Mg(2+) is required for activity.
Reference protein: Adenylate kinase, adk (P27142) of Geobacillus stearothermophilus (Bacillus stearothermophilus)
Reaction: ATP(4-) (CHEBI:30616) + adenosine 5'-monophosphate(2-) (CHEBI:456215) => 2 ADP(3-) (CHEBI:456216)

Catalytic residues:
- Lys13 (Lys13 in PDB 1zio chain A, CATH 3.40.50.300): electrostatic stabiliser
- Arg88 (Arg88 in PDB 1zio chain A, CATH 3.40.50.300): attractive charge-charge interaction, electrostatic stabiliser, hydrogen bond donor
- Arg127 (Arg127 in PDB 1zio chain A, CATH 3.40.50.300): attractive charge-charge interaction, electrostatic stabiliser, hydrogen bond donor
- Arg160 (Arg160 in PDB 1zio chain A, CATH 3.40.50.300): attractive charge-charge interaction, electrostatic stabiliser, hydrogen bond donor
- Arg171 (Arg171 in PDB 1zio chain A, CATH 3.40.50.300): electrostatic stabiliser

Mechanism proposal 1 (rating 3 of 3): Stereochemical studies on this enzyme indicate that the transferred phosphoryl group is inverted, indicating a single step, in-line reaction. Accordingly, structures solved with the inhibitor A-P5-A (Bis(adenosine)-5'-pentaphosphate) have enabled residues which interact with the substrate to be identified, and their position related to kinetic data. Accordingly, mutations of Lys13, Arg127, Arg160 and Arg171 (numbering for Bacillus stearothermophilus) are all found to severely hinder catalysis, and these residues are all seen to interact with the transferred phosphate, presumably to neutralise its negative charge and stabilise the transition state. In addition, mutation and NMR studies of Asp84 have demonstrated that this residue is also crucial, being primarily responsible for ligating the Mg(2+) ion.
Step 1. Stereochemical studies on this enzyme suggest the transferred phosphoryl group is inverted during the course of the reaction, indicating a single step, in-line mechanism [PMID:15521058]. The magnesium divalent cation acts to neutralise the anionic ATP terminal phosphate, enhancing its electrophilicity while also directing ATP into an 'open' conformation which also facilitates the reaction [PMID:1627570, PMID:16672241].
Chemical components: native state of enzyme regenerated, overall product formed, bimolecular nucleophilic substitution, overall reactant used, rate-determining step
References: Crystal structures ofBacillus stearothermophilus adenylate kinase with bound Ap5A, Mg2+ Ap5A, and Mn2+ Ap5A reveal an intermediate lid position and six coordinate octahedral geometry for bound Mg2+ and Mn2+ (PMID:9715904); Associative mechanism for phosphoryl transfer: A molecular dynamics simulation of Escherichia coli adenylate kinase complexed with its substrates (PMID:15521058); Mechanism of adenylate kinase. Structural and functional roles of the conserved arginine-97 and arginine-132 (PMID:1627570); Novel Insights into the Chemical Mechanism of ATP Synthase: EVIDENCE THAT IN THE TRANSITION STATE THE -PHOSPHATE OF ATP IS NEAR THE CONSERVED ALANINE WITHIN THE P-LOOP OF THE -SUBUNIT (PMID:9228065); Structure of the complex between adenylate kinase from Escherichia coli and the inhibitor Ap5A refined at 1.9 A resolution. A model for a catalytic transition state. (PMID:1548697); The crystal structure ofMycobacterium tuberculosisadenylate kinase in complex with two molecules of ADP and Mg2+supports an associative mechanism for phosphoryl transfer (PMID:16672241)
